Pathway figure: Targeting immunometabolism mediated by the IDO1 Pathway: A new mechanism of immune resistance in endometrial cancer
Paper: Targeting immunometabolism mediated by the IDO1 Pathway: A new mechanism of immune resistance in endometrial cancer. Anna Passarelli, et al. Front Immunol. 2022;13:953115. PMC9479093, F1

Caption: The tumor microenvironment in endometrial cancer. Two different mechanisms of immune resistance mediated by the IDO1 enzyme activity and expression in the TME in endometrial cancer. (Left) IDO1 is constitutively expressed in cancer cells (intrinsic or primary resistance) typically in non-inflamed tumors, such as endometrial and ovarian cancers. This expression prevents the accumulation of the activated antitumor CD8+ T cells, thus inducing an immunosuppressive TME. (Right) IDO1 is induced in endometrial cells (IDO + EC cells) and other cell types (stromal and endothelial cells) by IFN-γ released by neighboring activated T or NK cells in the context of a negative feedback loop (adaptive or acquired resistance). EC, endometrial cancer; IDO1, indolamine 2,3-dioxygenase 1; PD-L1, programmed death-ligand 1; TCR, T-cell receptor; TME, tumor microenvironment.
